Organism: Homo sapiens
Source: DisGeNet, disease

Members (5):
PNPLA6, PRDX3, SOD1, SPG7, VIM

Category: Lateral Sclerosis